Organism: Bos taurus
Type: enzyme
General function: Coenzyme transport and metabolism

Associated metabolites
NAD; FAD

Protein: CYB5RL protein (gene CYB5RL, UniProt A6QP65, BMDBP02120)